WNT9A: pathway-derived functional interactions
Reactome functional interaction network. Organism: Homo sapiens.

WNT9A acts on [catalysis] CTNNB1, DVL1, DVL2, DVL3.
WNT9A inhibits (-) [inhibition, same complex, shared input] FZD1, FZD2.
WNT9A inhibits (-) [inhibition] WNT1, WNT8A, WNT8B.
WNT9A is functionally linked, without direction, to [same complex, same reaction, shared input] LRP6.
WNT9A is functionally linked, without direction, to [same complex, shared input] FZD10, FZD3, FZD4, FZD5, FZD6, FZD7, FZD8, FZD9, LRP5, WIF1.
WNT9A is functionally linked, without direction, to [same reaction] DKK1, KREMEN2, SFRP1, SFRP2, SOST, WNT3A.
WNT9A is inhibited by (-) [inhibition] CER1, SFRP4.